Data on one enzyme class from the literature (BRENDA)
Reaction: (S)-benzoin + NADP+ = benzil + NADPH + H+

Natural substrates and products:
- (S)-benzoin + NADP+ <=> benzil + NADPH + H+ (stereospecific asymmetric reduction of benzil to (S)-benzoin); Bacillus cereus, Bacillus cereus Tim-r01 [Maruyama 2001, Maruyama 2002]
- benzil + NADPH + H+ <=> (S)-benzoin + NADP+; Ogataea glucozyma [Rabuffetti 2021]

Substrates and products:
- for the enantioselective reduction of mono-substituted acetophenones, reaction rates of meta- and para-derivatives are consistent with the electronic effects described by delta-Hammett coefficients. Enantioselectivity is determined by an opposite orientation of the substrate in the binding pocket. Reduction of ortho-derivatives occurs only with substrates bearing substituents with low steric impact, and reactivity is controlled by stereoelectronic features; Ogataea glucozyma [Contente 2016]
- the enzyme is also active with 1,4-naphthoquinone, dichlone, and 4-phenylbenzaldehyde, substrate specificity, overview. 1-acenaphthenol is oxidized, although the kcat/Km ratio is low. No activity with progesterone, daunorubicin, and menaquinone. No or poor activity with benzyl phenyl ketone, benzophenone, dibenzoylmethane, chalcone, 1-phenyl-1,3-butanedione, diacetyl, 3,4-hexanedione, and acetophenone; Bacillus cereus [Maruyama 2002]
- the enzyme is preferentiallly active on aromatic 1,2-diketones. It catalyzes the stereoselective monoreduction and desymmerization of bulky dicarbonyls. Mechanism and in silico prediction of substrates reactivity, overview; Ogataea glucozyma [Rabuffetti 2021]
- the enzyme prefers space-demanding substrates, which are often converted with high stereoselectivity; Ogataea glucozyma [Contente 2016]
- (S)-benzoin + NADP+ <=> benzil + NADPH + H+ (stereospecific asymmetric reduction of benzil to (S)-benzoin, recombinant Bacillus cereus benzil reductase produces optically pure (S)-benzoin with NADPH in vitro); Bacillus cereus [Maruyama 2002]
- 1-(2-fluorophenyl)ethanone + NADPH + H+ -> (1S)-1-(2-fluorophenyl)ethanol + NADP+ (76% of the rate with 1-(4-nitrophenyl)ethanone, 97% yield, 94% enantiomeric excess); Ogataea glucozyma [Contente 2016]
- 1-(2-nitrophenyl)ethanone + NADPH + H+ -> (1S)-1-(2-nitrophenyl)ethanol + NADP+ (53% of the rate with 1-(4-nitrophenyl)ethanone, 78% yield, 98% enantiomeric excess); Ogataea glucozyma [Contente 2016]
- 1-(3-fluorophenyl)ethanone + NADPH + H+ -> (1S)-1-(3-fluorophenyl)ethanol + NADP+ (61% of the rate with 1-(4-nitrophenyl)ethanone, 85% yield, 98% enantiomeric excess); Ogataea glucozyma [Contente 2016]
- 1-(4-fluoro-phenyl)-2-phenyl-ethane-1,2-dione + NADPH + H+ -> ? + NADP+; Bacillus cereus [Maruyama 2002]
- 1-(4-methyl-phenyl)-2-phenyl-ethane-1,2-dione + NADPH + H+ -> ? + NADP+; Bacillus cereus [Maruyama 2002]
- 1-(4-nitrophenyl)ethanone + NADPH + H+ -> (1S)-1-(4-nitrophenyl)ethanol + NADP+ (100% yield, 98% enantiomeric excess); Ogataea glucozyma [Contente 2016]
- 1-(furan-2-yl)ethanone + NADPH + H+ -> (1S)-1-(furan-2-yl)ethanol + NADP+ (product: 48% of the activity with benzil, 95% yield, 98% enantiomeric excess); Ogataea glucozyma [Contente 2016]
- 1-(pyridin-3-yl)ethanone + NADPH + H+ -> (S)-(1-pyridin-3yl)ethanol + NADP+ (product: 58% of the activity with benzil, 95% yield, 98% enantiomeric excess); Ogataea glucozyma [Contente 2016]
- 1-(pyridin-3-yl)propan-1-one + NADPH + H+ -> (S)-1-(pyridin-3-yl)propanol + NADP+ (product: 60% of the activity with benzil, 95% yield, 98% enantiomeric excess); Ogataea glucozyma [Contente 2016]
- 1-(thiophen-2-yl)ethanone + NADPH + H+ -> (1S)-1-(thiophen-2-yl)ethanol + NADP+ (product: 51% of the activity with benzil, 95% yield, 98% enantiomeric excess); Ogataea glucozyma [Contente 2016]
- 1-phenyl-1,2-propanedione + NADPH + H+ -> ? + NADP+; Bacillus cereus [Maruyama 2002]
- 2-acetylbenzonitrile + NADPH + H+ -> 2-[(1S)-1-hydroxyethyl]benzonitrile + NADP+ (82% of the rate with 1-(4-nitrophenyl)ethanone, 98% yield, 98% enantiomeric excess); Ogataea glucozyma [Contente 2016]
- 2-hydroxy-1-phenyl-1-propanone + NADP+ -> 1-phenylpropane-1,2-dione + NADPH + H+; Bacillus cereus [Maruyama 2002]
- 3-oxo-3-phenylpropanenitrile + NADPH + H+ -> (3S)-3-hydroxy-3-phenylpropanenitrile + NADP+ (product: 55% of the activity with benzil, 95% yield, 95% enantiomeric excess); Ogataea glucozyma [Contente 2016]
- 4-acetylbenzonitrile + NADPH + H+ -> 4-[(1S)-1-hydroxyethyl]benzonitrile + NADP+ (68% of the rate with 1-(4-nitrophenyl)ethanone, 70% yield, 97% enantiomeric excess); Ogataea glucozyma [Contente 2016]
- benzil + NADPH + H+ -> (S)-benzoin + NADP+ (product: 98% enantiomeric excess); Ogataea glucozyma [Contente 2016]
- benzophenone + NADPH + H+ -> diphenylmethanol + NADP+ (product: 66% yield); Ogataea glucozyma [Contente 2016]
- ethyl 2-oxo-2-phenylacetate + NADPH + H+ -> ethyl (2S)-hydroxy(phenyl)acetate + NADP+ (product: 115% yield, 40% enantiomeric excess); Ogataea glucozyma [Contente 2016]
- sec-phenethyl alcohol + NADP+ -> 1-phenylethanone + NADPH + H+; Bacillus cereus [Maruyama 2002]

Cofactors:
- NADP+; Bacillus cereus, Ogataea glucozyma [Maruyama 2001, Maruyama 2002, Rabuffetti 2021]
- NADPH; Bacillus cereus, Ogataea glucozyma [Maruyama 2001, Maruyama 2002, Rabuffetti 2021]

KM:
- 0.042 mM for 1-phenyl-1,2-propanedione (recombinant enzyme, pH 6.5, 37°C); Bacillus cereus [Maruyama 2002]
- 0.64 mM for benzil (pH 8.0, 30°C); Ogataea glucozyma [Contente 2016]
- 0.768 mM for benzil (recombinant enzyme, pH 6.5, 37°C); Bacillus cereus [Maruyama 2002]

kcat:
- 0.14 s-1 for benzil (pH 8.0, 30°C); Ogataea glucozyma [Contente 2016]
- 1.07 s-1 for benzil (recombinant enzyme, pH 6.5, 37°C); Bacillus cereus [Maruyama 2002]
- 2.75 s-1 for 1-phenyl-1,2-propanedione (recombinant enzyme, pH 6.5, 37°C); Bacillus cereus [Maruyama 2002]

kcat/KM:
- 0.22 mM-1 s-1 for benzil (pH 8.0, 30°C); Ogataea glucozyma [Contente 2016]
- 1.4 mM-1 s-1 for benzil (recombinant enzyme, pH 6.5, 37°C); Bacillus cereus [Maruyama 2002]
- 65.33 mM-1 s-1 for 1-phenyl-1,2-propanedione (recombinant enzyme, pH 6.5, 37°C); Bacillus cereus [Maruyama 2002]

Function:
- evolution (the enzyme is a member of the short-chain dehydrogenase/reductase, SDR, family); Bacillus cereus [Maruyama 2001, Maruyama 2002]
- physiological function (amino acid differences in the benzil reductase among Bacillus cereus strains); Bacillus cereus [Maruyama 2002]

pH optimum:
- 10 (assay at, oxidation reaction); Bacillus cereus [Maruyama 2002]
- 6.5 (assay at, reduction reaction); Bacillus cereus [Maruyama 2002]
- 7-8; Ogataea glucozyma [Contente 2016]

Temperature optimum:
- 30-35 °C; Ogataea glucozyma [Contente 2016]
- 37 °C (assay at); Bacillus cereus [Maruyama 2002]

pH stability:
- 6 (90% of maximum activity); Ogataea glucozyma [Contente 2016]
- 8 (90% of maximum activity); Ogataea glucozyma [Contente 2016]

Thermal stability:
- 30 °C (stable up to); Ogataea glucozyma [Contente 2016]

Crystal structure:
- enzyme KRED1-Pglu, X-ray diffraction structure determination and analysis at 1.77 A resolution; Ogataea glucozyma [Rabuffetti 2021]

Cloning:
- expression of GFP-tagged enzyme in Bacillus cereus strain IFO3563, subcloning in Escherichia coli; Bacillus cereus [Maruyama 2002]
- gene yueD, Bacillus cereus library screening in Escherichia coli and cloning of the gene encoding the benzil reductase, DNA and amino acid sequence determination and analysis, sequence comparisons, expression in Escherichia coli strain DH5alpha; Bacillus cereus [Maruyama 2001]

Purification:
- recombinant enzyme from Escherichia coli strain DH5alpha by ammonium sulfate fractionation; Bacillus cereus [Maruyama 2002]

Application:
- synthesis (asymmetric reduction with Bacillus cereus benzil reductase can be utilized to produce important chiral compounds); Bacillus cereus [Maruyama 2002]

Enzyme: EC 1.1.1.320: benzil reductase [(S)-benzoin forming].
Class: Oxidoreductases > Acting on the CH-OH group of donors > With NAD+ or NADP+ as acceptor
Synonyms: benzil reductase, KRED1-Pglu
Protein:
- diverse strains, overview; Bacillus cereus [Maruyama 2002]
- A0A0H4SN47; Ogataea glucozyma [Contente 2016]
- A0A0H4SN47 (Pichia glucozyma); Ogataea glucozyma [Rabuffetti 2021]
- yueD (Q8RJB2); Bacillus cereus, Bacillus cereus Tim-r01 [Maruyama 2001]
Names used:
- benzil reductase; Bacillus cereus, Ogataea glucozyma [Maruyama 2002, Rabuffetti 2021]
- KRED1-Pglu; Ogataea glucozyma [Contente 2016, Rabuffetti 2021]

References:
[Maruyama 2001] Maruyama, R.; Nishizawa, M.; Itoi, Y.; Ito, S.; Inoue, M. Isolation and expression of a Bacillus cereus gene encoding benzil reductase (2001), Biotechnol. Bioeng., 75, 630-633.
[Maruyama 2002] Maruyama, R.; Nishizawa, M.; Itoi, Y.; Ito, S.; Inoue, M. The enzymes with benzil reductase activity conserved from bacteria to mammals (2002), J. Biotechnol., 94, 157-169.
[Contente 2016] Contente, M.L.; Serra, I.; Brambilla, M.; Eberini, I.; Gianazza, E.; De Vitis, V.; Molinari, F.; Zambelli, P.; Romano, D. Stereoselective reduction of aromatic ketones by a new ketoreductase from Pichia glucozyma (2016), Appl. Microbiol. Biotechnol., 100, 193-201.
[Rabuffetti 2021] Rabuffetti, M.; Cannazza, P.; Contente, M.; Pinto, A.; Romano, D.; Hoyos, P.; Alcantara, A.; Eberini, I.; Laurenzi, T.; Gourlay, L.; Di Pisa, F.; Molinari, F. Structural insights into the desymmetrization of bulky 1,2-dicarbonyls through enzymatic monoreduction (2021), Bioorg. Chem., 108, 104644 .